# BRCA2 (BRCA2 DNA repair associated)

Organism: Homo sapiens
Source: CollecTRI2
Regulator class: candidate transcription cofactor
Content: signed links from curated resources and from text mining of abstracts (ExTRI2); counts in brackets are statements of an increase or a decrease

Activated targets (29):
- AKT1 (AKT serine/threonine kinase 1): ExTRI2; PMID 27465688
- APOB (apolipoprotein B): ExTRI2; PMID 28982360
- CHD4 (chromodomain helicase DNA binding protein 4): ExTRI2 (2 up, 0 down); PMID 25737278
- CHEK2 (checkpoint kinase 2): ExTRI2; PMID 30275858, 21461995
- DCK (deoxycytidine kinase): ExTRI2; PMID 36706533
- DNAH8 (dynein axonemal heavy chain 8): ExTRI2; PMID 23678008
- EFHD2 (EF-hand domain family member D2): ExTRI2; PMID 21779174
- ESR1 (estrogen receptor 1): ExTRI2, TFactS; PMID 26535628
- FANCC (FA complementation group C): ExTRI2; PMID 16687415
- FHIT (fragile histidine triad diadenosine triphosphatase): ExTRI2; PMID 10363992, 31394713, 12124341
- HMGA1 (high mobility group AT-hook 1): ExTRI2 (2 up, 0 down); PMID 19896837
- ISG15 (ISG15 ubiquitin like modifier): ExTRI2 (3 up, 0 down); PMID 15670748
- L2HGDH (L-2-hydroxyglutarate dehydrogenase): ExTRI2; PMID 37995940, 15548604
- MAGED1 (MAGE family member D1): ExTRI2; PMID 15930293
- MUS81 (MUS81 structure-specific endonuclease subunit): ExTRI2; PMID 29035360
- NBN (nibrin): ExTRI2; PMID 35001340
- NOS3 (nitric oxide synthase 3): ExTRI2; PMID 32638521
- PLAG1 (PLAG1 zinc finger): ExTRI2; PMID 36362213
- RAD50 (RAD50 double strand break repair protein): ExTRI2; PMID 35001340
- RAD51 (RAD51 recombinase): ExTRI2, TRRUST (10 up, 4 down); PMID 12967658, 17515904, 19628690, 20729859, 26522863, 28078281, 11239456, 22579622 and 32 more
- RAD52 (RAD52 DNA repair protein): ExTRI2; PMID 21779174
- RNLS (renalase, FAD dependent amine oxidase): ExTRI2; PMID 26716738
- SERPINE1 (serpin family E member 1): ExTRI2; PMID 12165866
- SFR1 (SWI5 dependent homologous recombination repair protein 1): ExTRI2; PMID 21779174
- SMAD3 (SMAD family member 3): ExTRI2; PMID 21114847, 12165866
- SNAI2 (snail family transcriptional repressor 2): ExTRI2; PMID 25749384
- TP53BP1 (tumor protein p53 binding protein 1): ExTRI2; PMID 27613518
- UBE2L6 (ubiquitin conjugating enzyme E2 L6): ExTRI2 (3 up, 0 down); PMID 15670748
- ZNF217 (zinc finger protein 217): ExTRI2; PMID 20429623

Repressed targets (50):
- TOP2A (DNA topoisomerase II alpha): ExTRI2; PMID 17671173
- KIT (KIT proto-oncogene, receptor tyrosine kinase): ExTRI2; PMID 24798488
- USP28 (ubiquitin specific peptidase 28): ExTRI2; PMID 35717336
- CDH1 (cadherin 1): ExTRI2; PMID 25749384
- CD4 (CD4 molecule): ExTRI2; PMID 31549213
- DCTN6 (dynactin subunit 6): ExTRI2 (1 up, 1 down); PMID 17940634, 23770079, 15770521
- MMP9 (matrix metallopeptidase 9): ExTRI2 (1 up, 3 down); PMID 18167127
- CD274 (CD274 molecule): ExTRI2; PMID 29170499
- CCND1 (cyclin D1): ExTRI2 (2 up, 3 down); PMID 18327210, 10213514, 18381935, 15770521, 9893652
- BRCA1 (BRCA1 DNA repair associated): ExTRI2 (1 up, 2 down); PMID 21779174, 20127002, 11710835, 10942534
- CDKN1A (cyclin dependent kinase inhibitor 1A): ExTRI2 (0 up, 3 down); PMID 20421506, 22579622, 34389725, 17686574, 15770521
- PARP1 (poly(ADP-ribose) polymerase 1): ExTRI2 (0 up, 2 down); PMID 20551068, 34572083
- FOXO3 (forkhead box O3): ExTRI2; PMID 38059556
- EZH2 (enhancer of zeste 2 polycomb repressive complex 2 subunit): ExTRI2 (1 up, 1 down); PMID 29035360
- RASA1 (RAS p21 protein activator 1): ExTRI2 (0 up, 3 down); PMID 37090587
- NBEAL1 (neurobeachin like 1): ExTRI2; PMID 31681433
- ERBB2 (erb-b2 receptor tyrosine kinase 2): ExTRI2 (1 up, 1 down); PMID 12543786, 20233467
- SERPINA1 (serpin family A member 1): ExTRI2 (0 up, 2 down); PMID 26446551
- PF4 (platelet factor 4): ExTRI2; PMID 26446551
- FOXP3 (forkhead box P3): ExTRI2 (1 up, 1 down); PMID 31549213
- SELP (selectin P): ExTRI2; PMID 26446551
- TP53 (tumor protein p53): ExTRI2 (2 up, 5 down); PMID 22579622, 33414135, 24210700, 25749384, 20421506, 32638521, 9811893, 24489863 and 1 more
- XRCC1 (X-ray repair cross complementing 1): ExTRI2; PMID 24556691
- TNF (tumor necrosis factor): ExTRI2; PMID 30626869
- KLK3 (kallikrein related peptidase 3): ExTRI2; PMID 33904759
- CCNC (cyclin C): ExTRI2; PMID 34197614
- KAT2B (lysine acetyltransferase 2B): ExTRI2; PMID 38067284
- TBX2 (T-box transcription factor 2): ExTRI2 (0 up, 2 down); PMID 15781639, 12097257, 15236312
- CTNNB1 (catenin beta 1): ExTRI2; PMID 25749384
- RAD17 (RAD17 checkpoint clamp loader component): ExTRI2; PMID 35717336
- TFF1 (trefoil factor 1): ExTRI2; PMID 34952473
- BAX (BCL2 associated X, apoptosis regulator): ExTRI2; PMID 20421506
- HIF1A (hypoxia inducible factor 1 subunit alpha): ExTRI2 (0 up, 2 down); PMID 23409121
- AURKA (aurora kinase A): ExTRI2 (1 up, 1 down); PMID 27499891, 16860930, 17627006, 17686574
- IGFBP3 (insulin like growth factor binding protein 3): ExTRI2 (0 up, 2 down); PMID 21140206
- BARD1 (BRCA1 associated RING domain 1): ExTRI2; PMID 16825437, 16469160
- DDX3X (DEAD-box helicase 3 X-linked): ExTRI2; PMID 28138868
- PMAIP1 (phorbol-12-myristate-13-acetate-induced protein 1): ExTRI2; PMID 22579622
- CD8A (CD8 subunit alpha): ExTRI2; PMID 31549213
- FBN1 (fibrillin 1): ExTRI2 (0 up, 2 down); PMID 25749384
- APOBEC3G (apolipoprotein B mRNA editing enzyme catalytic subunit 3G): ExTRI2; PMID 25043256
- PDK1 (pyruvate dehydrogenase kinase 1): ExTRI2; PMID 38059556
- MET (MET proto-oncogene, receptor tyrosine kinase): ExTRI2 (0 up, 2 down); PMID 28886275, 26496879
- AMH (anti-Mullerian hormone): ExTRI2 (1 up, 3 down); PMID 28476184, 25256924, 32212026
- ELAVL1 (ELAV like RNA binding protein 1): ExTRI2; PMID 18056170
- KIF14 (kinesin family member 14): ExTRI2; PMID 24784001
- APOBEC3F (apolipoprotein B mRNA editing enzyme catalytic subunit 3F): ExTRI2; PMID 25043256
- PALB2 (partner and localizer of BRCA2): ExTRI2 (1 up, 2 down); PMID 20582465, 23341105, 18637200, 18794107, 23935836, 33718150, 21461995, 24136930
- EMSY (EMSY transcriptional repressor, BRCA2 interacting): ExTRI2 (2 up, 1 down); PMID 22315412, 19636701, 20349280
- MDC1 (mediator of DNA damage checkpoint 1): ExTRI2; PMID 35717336

Targets with no sign in the literature, given a positive sign by the database's default rules (57):
- CCND3 (cyclin D3): ExTRI2; PMID 15770521
- DMC1 (DNA meiotic recombinase 1): TRRUST; PMID 17541404
- RB1 (RB transcriptional corepressor 1): ExTRI2; PMID 33414135, 17686574
- WRNIP1 (WRN helicase interacting protein 1): ExTRI2; PMID 31654852
- FEN1 (flap structure-specific endonuclease 1): ExTRI2; PMID 30686591
- RPS6KB1 (ribosomal protein S6 kinase B1): ExTRI2; PMID 15236312
- PML (PML nuclear body scaffold): ExTRI2; PMID 17822314
- IGF1 (insulin like growth factor 1): ExTRI2; PMID 12389335
- OGG1 (8-oxoguanine DNA glycosylase): ExTRI2; PMID 27015555
- NCOA6 (nuclear receptor coactivator 6): ExTRI2; PMID 23613489
- KRAS (KRas proto-oncogene, GTPase): ExTRI2; PMID 20676756
- NEIL2 (nei like DNA glycosylase 2): ExTRI2; PMID 29383107
- CYP19A1 (cytochrome P450 family 19 subfamily A member 1): ExTRI2; PMID 33649363
- ATM (ATM serine/threonine kinase): ExTRI2; PMID 21461995
- PTEN (phosphatase and tensin homolog): ExTRI2; PMID 33414135
- FANCB (FA complementation group B): ExTRI2; PMID 15611632
- MIR190B (microRNA 190b): ExTRI2; PMID 31384394
- SULT1A1 (sulfotransferase family 1A member 1): ExTRI2; PMID 23711090
- RIF1 (replication timing regulatory factor 1): ExTRI2; PMID 29133916
- HTRA1 (HtrA serine peptidase 1): ExTRI2; PMID 21708937
- NQO2 (N-ribosyldihydronicotinamide:quinone dehydrogenase 2): ExTRI2; PMID 23471972
- NR4A1 (nuclear receptor subfamily 4 group A member 1): ExTRI2; PMID 15289302
- CDK4 (cyclin dependent kinase 4): ExTRI2; PMID 15770521
- CYP17A1 (cytochrome P450 family 17 subfamily A member 1): ExTRI2; PMID 16783967, 12644832
- CSN2 (casein beta): ExTRI2; PMID 12459499
- PRDX2 (peroxiredoxin 2): ExTRI2; PMID 7607688
- E2F1 (E2F transcription factor 1): ExTRI2; PMID 17686574
- ERBB3 (erb-b2 receptor tyrosine kinase 3): ExTRI2; PMID 26496879
- KL (klotho): ExTRI2; PMID 22212556
- PSMD3 (proteasome 26S subunit, non-ATPase 3): TRRUST; PMID 17563742
- BCCIP (BRCA2 and CDKN1A interacting protein): ExTRI2; PMID 12527204
- BAP1 (BRCA1 associated deubiquitinase 1): ExTRI2; PMID 35261270
- PGR (progesterone receptor): ExTRI2; PMID 14732925, 27149669
- XRCC5 (X-ray repair cross complementing 5): ExTRI2; PMID 27148484
- FGFR2 (fibroblast growth factor receptor 2): ExTRI2; PMID 4969858
- AR (androgen receptor): ExTRI2; PMID 21166701
- APEX2 (apurinic/apyrimidinic endodeoxyribonuclease 2): ExTRI2; PMID 30686591, 36755963
- TRIM5 (tripartite motif containing 5): ExTRI2; PMID 23613489
- CDK2 (cyclin dependent kinase 2): ExTRI2; PMID 15770521
- CDK1 (cyclin dependent kinase 1): ExTRI2; PMID 15770521
- MUC16 (mucin 16, cell surface associated): ExTRI2; PMID 24389956
- PSMD6 (proteasome 26S subunit, non-ATPase 6): TRRUST; PMID 17563742
- BRIP1 (BRCA1 interacting DNA helicase 1): ExTRI2; PMID 21461995
- TNFRSF11B (TNF receptor superfamily member 11b): ExTRI2; PMID 27893411
- CNTROB (centrobin, centriole duplication and spindle assembly protein): ExTRI2; PMID 29440264
- ZNF365 (zinc finger protein 365): ExTRI2; PMID 23966166
- CAV1 (caveolin 1): ExTRI2; PMID 16541313
- KDM1A (lysine demethylase 1A): ExTRI2; PMID 26718042
- ROCK2 (Rho associated coiled-coil containing protein kinase 2): ExTRI2; PMID 21084279
- E2F3 (E2F transcription factor 3): ExTRI2; PMID 22887716
- BNC2 (basonuclin zinc finger protein 2): ExTRI2; PMID 27463617
- CDK5RAP3 (CDK5 regulatory subunit associated protein 3): ExTRI2; PMID 35053516
- BCL2 (BCL2 apoptosis regulator): ExTRI2; PMID 17197928
- AURKB (aurora kinase B): ExTRI2; PMID 17686574
- CDKN2A (cyclin dependent kinase inhibitor 2A): ExTRI2; PMID 15770521
- IGF2 (insulin like growth factor 2): ExTRI2; PMID 21708937
- PRL (prolactin): ExTRI2; PMID 27114589
